Meprednisone (USP/INN)
KEGG drug D06673

[Properties]
* Formula: C22H28O5
* Exact mass: 372.1937
* Mol weight: 372.45

[Efficacy]
* Anti-inflammatory, Glucocorticoid receptor agonist

[Targets]
* NR3C1 (GR)

[Pathways of the targets]
* Neuroactive ligand-receptor interaction (hsa04080)

[Class]
* Anti-inflammatory
* DG01955  Corticosteroid
* DG02068  Glucocorticoid

[Classification]
* Anatomical Therapeutic Chemical (ATC) classification > H SYSTEMIC HORMONAL PREPARATIONS, EXCL. SEX HORMONES AND INSULINS > H02 CORTICOSTEROIDS FOR SYSTEMIC USE > H02A CORTICOSTEROIDS FOR SYSTEMIC USE, PLAIN > H02AB Glucocorticoids > H02AB15 Meprednisone
* Drug groups > Anti-inflammatory > DG01955  Corticosteroid > DG02068  Glucocorticoid
* Target-based classification of drugs > Nuclear receptors > Estrogen like receptors > 3-Ketosteroid receptor > NR3C1 (GR)

[Comment]
* ATC code: H02AB15

[Cross-references]
* CAS: 1247-42-3
* PubChem: 47208324
* LigandBox: D06673
* NIKKAJI: J7.472A
